LINC01238 (Homo sapiens): relations recorded in Comparative Toxicogenomics Database

LINC01238 is affected by Aflatoxin B2 alpha [PMID 30157460]; aflatoxin B1 [PMID 30157460]; aristolochic acid A [PMID 33212167]; benzo[e]pyrene [PMID 30157460]; methapyrilene [PMID 30157460]; methylisothiazolinone [PMID 31629900]; triclosan [PMID 30510588].